Reaction: H(+) (MNXM1) [side 1] + ADP (MNXM40333) [side 1] + beta-L-rhamnose (MNXM5074) [side 1] + phosphate (MNXM9) [side 1] = ATP (MNXM3) [side 1] + beta-L-rhamnose (MNXM5074) [side 2] + H2O (WATER) [side 1]
Mass and charge balanced. Transport between compartments.
Compounds:
- H(+) (MNXM1; mnx:PROTON), H, charge 1, SMILES [H+]
- ADP (MNXM40333; chebi:456216), C10H12N5O10P2, charge -3, SMILES NC1=NC=NC2=C1N=CN2[C@@H]1O[C@H](COP(=O)([O-])OP(=O)([O-])[O-])[C@@H](O)[C@H]1O
- beta-L-rhamnose (MNXM5074; chebi:27586), C6H12O5, charge 0, SMILES C[C@@H]1O[C@H](O)[C@H](O)[C@H](O)[C@H]1O
- phosphate (MNXM9; chebi:43474), HO4P, charge -2, SMILES [H]OP(=O)([O-])[O-]
- ATP (MNXM3; chebi:30616), C10H12N5O13P3, charge -4, SMILES NC1=NC=NC2=C1N=CN2[C@@H]1O[C@H](COP(=O)([O-])OP(=O)([O-])OP(=O)([O-])[O-])[C@@H](O)[C@H]1O
- H2O (WATER; mnx:WATER), H2O, charge 0, SMILES [H]O[H]

The same reaction in each source database:
- ModelSEED: H2O [inside] + ATP [inside] + beta-L-Rhamnose [outside] = ADP [inside] + Phosphate [inside] + H+ [inside] + beta-L-Rhamnose [inside]

Names: monosaccharide-transporting ATPase; 3.6.3.17-RXN.ce.metaexp.CPD0-1112_CPD0-1112; ATP phosphohydrolase (monosaccharide-importing)
EC numbers: 3.6.3.17 (Transferred entry: 7.5.2.8)
Source identifiers: ModelSEED rxn18437
MetaNetX MNXR174759
